Reaction: H(+) (MNXM1) + Mycinamicin V (MNXM62690) + O2 (MNXM735438) + NADPH (MNXM738702) = NADP(+) (MNXM5) + Mycinamicin II (MNXM738937) + H2O (WATER)
Mass and charge balanced.

The same reaction in each source database:
- KEGG: Mycinamicin V + NADPH + Oxygen + H+ <=> Mycinamicin II + NADP+ + H2O

Names: mycinamicin-V,NADPH:oxygen oxidoreductase (12,13-epoxidizing)
EC numbers: 1.14.13.-
Source identifiers: KEGG R10878
MetaNetX MNXR150937
